Text mining of the figure suggests these Homo sapiens genes: PTEN, AKT3, BRAF
Text mining of the figure suggests these Mus musculus genes: Pten, ras, Akt3, Braf

Caption: PI3K/Akt and RAS/BRaf/MEK pathways are frequently altered in melanoma. Akt activation resulting from PTEN loss of function or Akt3 amplification can, to some extent, inhibit the RAS/BRaf/MEK pathway. Ras and BRaf are found mutated in a large number of melanomas and together with Akt they signal to HIF-1. These three signaling pathways can regulate a number of protumorigenic function that can promote melanoma development and progression. Dotted lines indicate normal pathway activation through the interaction of a growth factor (GF) with its receptor.
Paper: Hypoxia, melanocytes and melanoma – survival and tumor development in the permissive microenvironment of the skin. Barbara Bedogni, et al. Pigment Cell Melanoma Res. ;22(2):166-174. PMC3038250, F4
Pathway figure: PI3K/Akt and RAS/BRaf/MEK pathways are frequently altered in melanoma
